Pathway figure: Proteins that interact directly or indirectly with mGlu1/5 receptors and mediate receptor signalling
Paper: Dysregulation of group-I metabotropic glutamate (mGlu) receptor mediated signalling in disorders associated with Intellectual Disability and Autism. Simona D’Antoni, et al. Neurosci Biobehav Rev. ;46(Pt 2):228-241. PMC5499156, F1
Possible Homo sapiens genes, matched automatically to the figure's text: TAMALIN, PI3, MTOR

Caption: Schematic representation of proteins that interact directly or indirectly with mGlu1/5 receptors and mediate receptor signalling. The COOH terminal intracellular domain of group-I mGlu receptors interacts with Norbin, Calmodulin (CaM), Siah-1A, Calcineurin inhibitor protein (CAIN), Tamalin, and long (Long H) and short isoforms (H1a) of Homer proteins. Homer proteins interact through their amino-terminal domain with IP3 receptors, Shank, PIKE-L, drebrin, and the transient receptor potential channel (TRPC). Homer interactions with other proteins such as ryanodine receptors, oligophrenin 1, dynamin III, Rho small GTPases are not depicted here. The association Homer-IP3R couples IP3R to mGlu1/5 receptors and mediates intracellular Ca2+signalling. Long H proteins regulate the TRPC channel function by mediating the formation of the TRPC/Homer/IP3R complex. The mGlu5 receptor-dependent activation of PI3K pathway is mediated by the association between Long H and PIKE-L. Shank-Homer interactions associate mGlu1/5 receptors to NMDA receptors through PSD95 and GKAP, and anchor mGlu/NMDA complex to the actin cytoskeleton through Cortactin and Drebrin. mGlu5/Homer binding is regulated by Preso1 (see text for details). Long H proteins bind the diacylglycerol lipase-alpha (DGLα) that converts DAG into 2-AG. The short Homer 1a (H1a), acting as a dominant negative modulator, competitively binds the target proteins of Long H such as mGlu1/5, PIKE-L, Shank, TRPC, IP3R. mGlu5 receptors also associate with eEF2K either directly or indirectly through Homer proteins. Activation of mGlu5 receptors exerts a tight control on protein synthesis through mechanisms involving mTOR and ERK pathways, and regulation of eEF2K activity (see text).
